Receptor: SCN1A
Organism: Homo sapiens
Protein name: Sodium channel protein type 1 subunit alpha

Ligands in cell-cell communication lists:
1. FGF11 (Fibroblast growth factor 11): listed by NicheNet v2
2. FGF12 (Fibroblast growth factor 12): listed by NicheNet v2
3. FGF13 (Fibroblast growth factor 13): listed by NicheNet v2
4. FGF14 (Fibroblast growth factor 14): listed by NicheNet v2
5. Permethrin: listed by MetaLinksDB; metabolite inhibition; score 821
6. Phenytoin: listed by MetaLinksDB; metabolite inhibition; score 874
7. Valproic acid: listed by MetaLinksDB; metabolite inhibition; score 860